MNXR131867: reaction in the MetaNetX namespace

Reaction: SBP-EpoR + Streptavidin = SAv-SBP-EpoR complex
Not balanced or not checked.
Compounds:
- SBP-EpoR (MNXM165149; sabiorkM:28574)
- Streptavidin (MNXM165166; sabiorkM:28575), C14H17BrClNO2S, charge 0, SMILES Br.O=C([O-])CSC(C1=CC(Cl)=CC=C1)=[N+]1CCCCC1
- SAv-SBP-EpoR complex (MNXM169089; sabiorkM:28573)

The same reaction in each source database:
- SABIO-RK 13232: SBP-EpoR + Streptavidin = SAv-SBP-EpoR complex
